Gene Expression Profiling of Vasoregression in the Retina—Involvement of Microglial Cells
Gene Expression Profiling of Vasoregression in the Retina—Involvement of Microglial Cells. Yuxi Feng, et al. PLoS One. 2011;6(2):e16865. PMC3040753, F3

All genes whose mRNA expression levels were differentially regulated in the TGR at 3 months are highlighted in red. Genes validated by real-time PCR are marked by green dotted circles. Symbols depict different gene functions. The upward facing fork shape represents transmembrane receptor, the right facing forceps shape represents peptidase, the dumbell shape represents transcription regulator.

Text mining of the figure suggests these Homo sapiens genes: CP, EGR1, LGALS3, FOS, B2M, HLA-DRB4, HLA-DPA1, HLA-DPB1, SERPINA3, KLK6, CD74, CFB, CTSS, CFP, C4A
